Organism: Aspergillus sp. FM242
Core enzymes: NR-PKS

Genes, in cluster order
- svioM (QKG86290.1): methyltransferase SvioM
- svioL (QKG86291.1): laccase SvioL
- svioC1 (QKG86292.1): fasciclin-like protein SvioC1
- svioC2 (QKG86292.1): short-chain dehydrogenase/reductase SvioC2
- SvioX (QKG86293.1): hypothetical protein SvioX
- svioT1 (QKG86294.1): major facilitator superfamily transporter SvioT1
- svioT2 (QKG86294.1): FAD-dependent monooxygenase SvioT2
- svioA (QKG86295.1): polyketide synthase SvioA
- svioR1 (QKG86296.1): transcription factor SvioR1
- svioR2 (QKG86297.1): transcription factor SvioR2

References: PMID 32433885, doi:10.1021/acs.orglett.0c01411

The cluster makes semivioxanthin (FunBGCs FBGC00360).